# 0.7

Organism: Escherichia phage T7
Source: iPTMnet
Note: the organism is that of the substrates

Substrates (phosphorylation sites) (1):
- T7p03 (serine-threonine kinase): S216 (UniProt); PMID 22951189
